Biotin biosynthesis in Synechococcus sp. (strain ATCC 27144 / PCC 6301 / SAUG 1402/1) (Anacystis nidulans)

Class: Cofactor biosynthesis

Sub-pathway: biotin from 7,8-diaminononanoate
Step 2 of 2: Biotin synthase, gene bioB (syc1098_d), UniProt Q5N332, EC 2.8.1.6
  (4R,5S)-dethiobiotin + (sulfur carrier)-SH + 2 reduced [2Fe-2S]-[ferredoxin] + 2 S-adenosyl-L-methionine = (sulfur carrier)-H + biotin + 2 5'-deoxyadenosine + 2 L-methionine + 2 oxidized [2Fe-2S]-[ferredoxin] [RHEA:22060]
  Cofactors: [4Fe-4S] cluster, [2Fe-2S] cluster
  Function: Catalyzes the conversion of dethiobiotin (DTB) to biotin by the insertion of a sulfur atom into dethiobiotin via a radical-based mechanism.
  Evidence for the pathway: by sequence model
